Reaction: propanoate + 2 H(+) + pyruvate = (2R,3S)-2,3-Dimethylmalate
Mass and charge balanced.
Compounds:
- propanoate (MNXM1094052; chebi:17272), C3H5O2, charge -1, SMILES CCC(=O)[O-]
- H(+) (MNXM1; mnx:PROTON), H, charge 1, SMILES [H+]
- pyruvate (MNXM23; chebi:15361), C3H3O3, charge -1, SMILES CC(=O)C(=O)[O-]
- (2R,3S)-2,3-Dimethylmalate (MNXM1364558; keggC:C03652), C6H10O5, charge 0, SMILES C[C@H](C(=O)O)C(C)(O)C(=O)O

The same reaction in each source database:
- KEGG: (2R,3S)-2,3-Dimethylmalate <=> Propanoate + Pyruvate
- ModelSEED: 2,3-Dimethylmalate = Pyruvate + Propionate

Names: 2,3-dimethylmalate pyruvate-lyase; 2,3-Dimethylmalate pyruvate-lyase; (2R,3S)-2,3-dimethylmalate pyruvate-lyase; (2R,3S)-2,3-dimethylmalate pyruvate-lyase (propanoate-forming); 2,3-dimethylmalate lyase; R01355
EC numbers: 4.1.3.32 (2,3-dimethylmalate lyase)
Source identifiers: KEGG R01355, ModelSEED rxn00987
MetaNetX MNXR198708
